# hsa-miR-329-3p

Organism: Mus musculus
Source: miRTarBase
Content: experimentally tested microRNA to target interactions; genes are those of the organism named

Weak evidence from HITS-CLIP聽, PMID 24038734 (30):
- Akap11 (A kinase anchor protein 11)
- Ankle1 (ankyrin repeat and LEM domain containing 1)
- Asah2 (N-acylsphingosine amidohydrolase 2)
- Bach1 (BTB and CNC homology 1, basic leucine zipper transcription factor 1)
- Bnc2 (basonuclin zinc finger protein 2)
- Cacul1 (CDK2 associated, cullin domain 1)
- Cops7b (COP9 signalosome subunit 7B)
- Donson (downstream neighbor of SON)
- Epg5 (ectopic P-granules 5 autophagy tethering factor)
- Evi2a (ecotropic viral integration site 2a)
- Fasl (Fas ligand)
- Glcci1 (glucocorticoid induced transcript 1)
- Il1rapl1 (interleukin 1 receptor accessory protein-like 1)
- Kif5c (kinesin family member 5C)
- Mcts1 (malignant T cell amplified sequence 1)
- Med28 (mediator complex subunit 28)
- Mobp (myelin-associated oligodendrocytic basic protein)
- Mrrf (mitochondrial ribosome recycling factor)
- Muc15 (mucin 15)
- Nfat5 (nuclear factor of activated T cells 5)
- Phka1 (phosphorylase kinase alpha 1)
- Prkx (protein kinase, X-linked)
- Ptp4a2 (protein tyrosine phosphatase 4a2)
- Rexo2 (RNA exonuclease 2)
- Serbp1 (serpine1 mRNA binding protein 1)
- Sgip1 (SH3-domain GRB2-like (endophilin) interacting protein 1)
- Syt2 (synaptotagmin II)
- Tnfrsf21 (tumor necrosis factor receptor superfamily, member 21)
- Unc5b (unc-5 netrin receptor B)
- Zxda (zinc finger, X-linked, duplicated A)
